Mitochondrial Beta-Oxidation of Long Chain Saturated Fatty Acids
Source: PathBank, through Pathway Commons. Organism: Homo sapiens.
Genes (12): ACAA2, ACADL, ACADM, ACADVL, ACSL1, CPT1A, CPT2, ECHS1, HADH, HADHA, HADHB, SLC25A20
Small molecules (23): (E)-hexadec-2-enoyl-CoA(4-); (R)-carnitine; (S)-3-hydroxypalmitoyl-CoA; (S)-3-hydroxytetradecanoyl-CoA; 3-oxooctadecanoyl-CoA; 3-oxopalmitoyl-CoA; 3-oxotetradecanoyl-CoA; Coenzyme A; NAD(+); NADH; O-octadecanoyl-L-carnitine; acetyl-CoA; adenosine 5'-monophosphate; flavoprotein; hydron; lauroyl-CoA; myristoyl-CoA; octadecanoic acid; palmitoyl-CoA; stearoyl-CoA; trans-2-octadecenoyl-CoA; trans-tetradec-2-enoyl-CoA; water
Pathway Commons derived these pairs by rule from the database's reactions. Any PMIDs belong to those reactions, and may not test the pair.

Network:
ACAA2 catalyses a step that precedes the step catalysed by ACADL [PMID 1047780, 4721607, 7775433, 7923814, 8241273, 8973539 and 7 more]; ACADM [PMID 1047780, 1730577, 1912723, 2565344, 3035565, 7318031 and 23 more]; ACADVL [PMID 7649996, 7775433, 7923814, 9469587, 9568246, 9819701 and 8 more]; CPT1A; CPT2 [PMID 1528846, 1988962, 4721607, 7649996, 7711730, 7775433 and 14 more]; HADHA [PMID 1550553, 4721607, 8241273]; HADHB [PMID 1550553, 3597357, 4062874, 4721607, 7649996, 7775433 and 18 more]; HADH [PMID 7567999, 7649996, 7775433, 7846063, 7923814, 7946524 and 13 more].
ACADL catalyses a step that precedes the step catalysed by ACADM [PMID 1047780, 1730577, 1912723, 2565344, 3035565, 7318031 and 15 more]; ACADVL [PMID 1047780, 8973539, 9469587, 9510849, 9819701, 10407780 and 7 more]; ECHS1 [PMID 1047780, 1540149, 1730577, 1912723, 7318031, 7775433 and 13 more]; HADHA [PMID 1540149, 1550553, 13295225]; HADHB [PMID 1047780, 1540149, 1550553, 7775433, 7923814, 8973539 and 10 more].
ACADM catalyses a step that precedes the step catalysed by ACADL [PMID 1047780, 8973539, 9469587, 9819701, 10407780, 11135616 and 1 more]; ACADVL [PMID 1047780, 2565344, 3035565, 8973539, 9469587, 9510849 and 8 more]; ECHS1 [PMID 1047780, 2565344, 3035565, 3597357, 7558027, 7698750 and 19 more]; HADHA; HADHB [PMID 1047780, 2565344, 3035565, 3597357, 4062874, 7558027 and 25 more].
ACADVL catalyses a step that precedes the step catalysed by ACADL; ACADM [PMID 1730577, 2565344, 20195903, 20490924]; ECHS1 [PMID 1730577, 20195903, 20490924]; HADHA [PMID 1540149, 1550553, 13295225]; HADHB [PMID 1540149, 1550553, 7649996, 7775433, 7923814, 9469587 and 11 more].
ACSL1 catalyses a step that precedes the step catalysed by CPT1A [PMID 44, 1531127, 1988962, 3955080, 7551818, 7977144 and 41 more]; CPT2 [PMID 44, 1528846, 1531127, 1988962, 3955080, 7551818 and 38 more].
CPT1A catalyses a step that precedes the step catalysed by ACAA2 [PMID 18371312, 29425493]; ACADL, ACADM, ACADVL, HADHA; ACSL1 [PMID 44, 1531127, 1988962, 3955080, 7551818, 7977144 and 43 more]; CPT2 [PMID 1528846, 9691089, 29425493]; HADHB [PMID 7639525, 29425493].
CPT2 catalyses a step that precedes the step catalysed by ACAA2 [PMID 1528846, 7649996, 7775433, 7923814, 9469587, 9568246 and 10 more]; ACADL [PMID 8973539, 10407780, 11356167]; ACADM [PMID 1528846, 1988962, 2565344, 3035565, 9819701, 11274214 and 2 more]; ACADVL [PMID 1528846, 1540149, 1988962, 7711730, 9510849, 11274214 and 5 more]; ACSL1 [PMID 44, 1528846, 1531127, 1988962, 3955080, 7551818 and 38 more]; CPT1A [PMID 1528846, 9691089]; HADHA; HADHB [PMID 1528846, 1988962, 7639525, 7649996, 7775433, 7923814 and 12 more].
ECHS1 catalyses a step that precedes the step catalysed by HADHA [PMID 1121275]; HADHB [PMID 3597357, 4062874, 7558027, 7649996, 7775433, 7846063 and 20 more]; HADH [PMID 1121275, 2817332, 4452359, 6137188, 7558027, 7567999 and 27 more].
HADH catalyses a step that precedes the step catalysed by ACAA2 [PMID 2817332, 3597357, 4062874, 7567999, 7649996, 7775433 and 21 more]; ECHS1 [PMID 1730577, 1912723, 4452359, 6137188, 7318031, 7558027 and 27 more]; HADHA [PMID 1550553, 8687463]; HADHB [PMID 1550553, 2817332, 3597357, 4062874, 7558027, 7567999 and 27 more].
HADHA catalyses a step that precedes the step catalysed by ACAA2 [PMID 1550553, 4721607, 8241273, 18371312]; ACADL [PMID 1540149, 1550553, 13295225, 19737925]; ACADM [PMID 1550553, 3597357, 13295225]; ACADVL, CPT1A, ECHS1; CPT2 [PMID 7711730, 19737925]; HADH [PMID 2817332, 10231530].
HADHB catalyses a step that precedes the step catalysed by ACAA2 [PMID 1550553, 3597357, 4062874, 4721607, 7649996, 7775433 and 17 more]; ACADL [PMID 1047780, 1540149, 1550553, 7775433, 7923814, 8973539 and 9 more]; ACADM [PMID 1047780, 1550553, 1730577, 2565344, 3035565, 3597357 and 23 more]; ACADVL [PMID 9510849, 11427448, 20195903, 20490924, 21281499]; CPT1A; CPT2 [PMID 1528846, 1988962, 7649996, 7711730, 7775433, 7923814 and 11 more]; ECHS1 [PMID 1730577, 3597357, 4062874, 7558027, 7649996, 7775433 and 20 more]; HADH [PMID 7558027, 7567999, 7649996, 7775433, 7846063, 7923814 and 20 more].
Coenzyme A is consumed under control of ACAA2, ACSL1, CPT1A, CPT2, HADHA, HADHB.
Each of acetyl-CoA, lauroyl-CoA, 3-oxooctadecanoyl-CoA is consumed under control of ACAA2, HADHA, HADHB.
Each of water, trans-2-octadecenoyl-CoA is consumed under control of ECHS1, HADHA, HADHB.
Each of hydron, NAD(+), NADH is consumed under control of HADH, HADHA, HADHB.
3-oxopalmitoyl-CoA is consumed under control of ACAA2, HADH; HADHA, HADHB [PMID 1550553].
palmitoyl-CoA is consumed under control of ACADL, ACADM, ACADVL.
myristoyl-CoA is consumed under control of ACAA2, HADHA, HADHB; ACADL [PMID 1540149, 13295225].
stearoyl-CoA is consumed under control of ACADL, CPT1A, CPT2.
(R)-carnitine is consumed under control of CPT1A [PMID 44, 1988962, 3955080, 7551818, 7977144, 8214594 and 30 more]; CPT2 [PMID 44, 1528846, 1988962, 3955080, 7551818, 7977144 and 31 more].
Each of (S)-3-hydroxypalmitoyl-CoA, (S)-3-hydroxytetradecanoyl-CoA is consumed under control of ECHS1, HADH; HADHA, HADHB [PMID 1550553].
Each of trans-tetradec-2-enoyl-CoA, (E)-hexadec-2-enoyl-CoA(4-) is consumed under control of ECHS1; HADHA, HADHB [PMID 1550553].
3-oxotetradecanoyl-CoA is consumed under control of HADHA, HADHB [PMID 1550553]; HADH.
octadecanoic acid is consumed under control of ACSL1.
O-octadecanoyl-L-carnitine is consumed under control of CPT1A, CPT2.
Coenzyme A is used to produce (R)-carnitine, acetyl-CoA, adenosine 5'-monophosphate, myristoyl-CoA, palmitoyl-CoA, stearoyl-CoA.
acetyl-CoA is used to produce 3-oxopalmitoyl-CoA, 3-oxotetradecanoyl-CoA, Coenzyme A.
water is used to produce (S)-3-hydroxypalmitoyl-CoA, (S)-3-hydroxytetradecanoyl-CoA.
Each of hydron, NADH is used to produce (S)-3-hydroxypalmitoyl-CoA, (S)-3-hydroxytetradecanoyl-CoA, NAD(+).
3-oxopalmitoyl-CoA is used to produce (S)-3-hydroxypalmitoyl-CoA, NAD(+), acetyl-CoA; myristoyl-CoA [PMID 1550553].
lauroyl-CoA is used to produce 3-oxotetradecanoyl-CoA, Coenzyme A.
palmitoyl-CoA is used to produce (E)-hexadec-2-enoyl-CoA(4-).
myristoyl-CoA is used to produce 3-oxopalmitoyl-CoA, Coenzyme A; trans-tetradec-2-enoyl-CoA [PMID 1540149, 13295225].
stearoyl-CoA is used to produce Coenzyme A, O-octadecanoyl-L-carnitine, trans-2-octadecenoyl-CoA.
NAD(+) is used to produce 3-oxooctadecanoyl-CoA, 3-oxopalmitoyl-CoA, 3-oxotetradecanoyl-CoA, NADH, hydron.
(R)-carnitine is used to produce Coenzyme A, O-octadecanoyl-L-carnitine.
(S)-3-hydroxypalmitoyl-CoA is used to produce (E)-hexadec-2-enoyl-CoA(4-), NADH, hydron, water; 3-oxopalmitoyl-CoA [PMID 1550553].
(S)-3-hydroxytetradecanoyl-CoA is used to produce NADH, hydron, trans-tetradec-2-enoyl-CoA, water; 3-oxotetradecanoyl-CoA [PMID 1550553, 1651711, 7150615, 8188243, 8687463, 9553139 and 2 more].
trans-tetradec-2-enoyl-CoA is used to produce (S)-3-hydroxytetradecanoyl-CoA [PMID 1550553].
3-oxotetradecanoyl-CoA is used to produce (S)-3-hydroxytetradecanoyl-CoA, NAD(+).
octadecanoic acid is used to produce adenosine 5'-monophosphate, stearoyl-CoA.
3-oxooctadecanoyl-CoA is used to produce acetyl-CoA, palmitoyl-CoA.
(E)-hexadec-2-enoyl-CoA(4-) is used to produce (S)-3-hydroxypalmitoyl-CoA [PMID 1550553, 8012501, 8188243].
O-octadecanoyl-L-carnitine is used to produce (R)-carnitine, stearoyl-CoA.
ACAA2 controls production of 3-oxopalmitoyl-CoA, 3-oxotetradecanoyl-CoA, Coenzyme A, acetyl-CoA, myristoyl-CoA, palmitoyl-CoA.
ACADL controls production of trans-tetradec-2-enoyl-CoA [PMID 1540149, 13295225]; (E)-hexadec-2-enoyl-CoA(4-), trans-2-octadecenoyl-CoA.
ACADM controls production of (E)-hexadec-2-enoyl-CoA(4-).
ACADVL controls production of (E)-hexadec-2-enoyl-CoA(4-) [PMID 1540149, 13295225].
ACSL1 controls production of stearoyl-CoA; adenosine 5'-monophosphate [PMID 1531127, 9784915, 10479480, 10675551, 11060359, 11356164 and 2 more].
CPT1A controls production of Coenzyme A, O-octadecanoyl-L-carnitine, stearoyl-CoA; (R)-carnitine [PMID 44, 3955080, 7551818, 7977144, 8214594, 8491807 and 29 more].
CPT2 controls production of Coenzyme A, O-octadecanoyl-L-carnitine, stearoyl-CoA; (R)-carnitine [PMID 44, 1528846, 1988962, 3955080, 7551818, 7977144 and 31 more].
ECHS1 controls production of (E)-hexadec-2-enoyl-CoA(4-), (S)-3-hydroxypalmitoyl-CoA, (S)-3-hydroxytetradecanoyl-CoA, trans-tetradec-2-enoyl-CoA, water.
HADH controls production of (S)-3-hydroxypalmitoyl-CoA, (S)-3-hydroxytetradecanoyl-CoA, 3-oxooctadecanoyl-CoA, 3-oxopalmitoyl-CoA, 3-oxotetradecanoyl-CoA, NAD(+), NADH, hydron.
Each of HADHA, HADHB controls production of (E)-hexadec-2-enoyl-CoA(4-), 3-oxooctadecanoyl-CoA, Coenzyme A, NAD(+), NADH, acetyl-CoA, hydron, palmitoyl-CoA, trans-tetradec-2-enoyl-CoA, water; (S)-3-hydroxypalmitoyl-CoA, (S)-3-hydroxytetradecanoyl-CoA, 3-oxopalmitoyl-CoA, 3-oxotetradecanoyl-CoA, myristoyl-CoA [PMID 1550553].
Coenzyme A reacts with 3-oxooctadecanoyl-CoA, 3-oxopalmitoyl-CoA, O-octadecanoyl-L-carnitine, octadecanoic acid.
acetyl-CoA reacts with lauroyl-CoA, myristoyl-CoA.
water reacts with (E)-hexadec-2-enoyl-CoA(4-), trans-2-octadecenoyl-CoA, trans-tetradec-2-enoyl-CoA.
hydron reacts with 3-oxopalmitoyl-CoA, 3-oxotetradecanoyl-CoA, NADH.
3-oxopalmitoyl-CoA reacts with NADH.
stearoyl-CoA reacts with (R)-carnitine.
NAD(+) reacts with (S)-3-hydroxypalmitoyl-CoA, (S)-3-hydroxytetradecanoyl-CoA.
NADH reacts with 3-oxotetradecanoyl-CoA.
Each of ACADL, ACADM, ACADVL controls transport of the chemical flavoprotein.
SLC25A20 controls transport of the chemical (R)-carnitine [PMID 14598172]; O-octadecanoyl-L-carnitine.
Found in complexes with one another: HADHA, HADHB [PMID 8163672, 14681455, 29915090].